hsa-miR-302c-3p
Mus musculus, miRTarBase

Content: experimentally tested microRNA to target interactions; genes are those of the organism named

Weak evidence from HITS-CLIP聽, PMID 24038734 (1):
Map1b
